Glycine biosynthesis in Mycoplasmopsis agalactiae (strain NCTC 10123 / CIP 59.7 / PG2) (Mycoplasma agalactiae)

Class: Amino-acid biosynthesis

Sub-pathway: glycine from L-serine
Step 1 of 1: Serine hydroxymethyltransferase, gene glyA (MAG0700), UniProt A5IXK9, EC 2.1.2.1
  (6R)-5,10-methylene-5,6,7,8-tetrahydrofolate + glycine + H2O = (6S)-5,6,7,8-tetrahydrofolate + L-serine [RHEA:15481]
  Cofactors: pyridoxal 5'-phosphate
  Location: Cytoplasm
  Evidence for the pathway: by sequence model
